Curated chemical-gene interactions, Comparative Toxicogenomics Database
Organism: Homo sapiens

The compound results in increased expression of mRNA:
- GADD45G, HMOX1, IL1B (PMID 21568272)

The compound results in decreased expression of mRNA:
- CCNB1, CDK1 (PMID 21568272)

The compound results in increased expression of protein:
- GADD45G (PMID 23313378)
- LAMP1 (PMID 29074359)

The compound results in decreased expression of protein modified form:
- CDC25C (PMID 29074359)

The compound results in increased phosphorylation of protein:
- CDK1 (PMID 29074359)

The compound affects the phosphorylation of protein:
- CHEK1 (PMID 29074359)

The compound results in increased expression of:
- FOS (PMID 23824011)

The compound results in increased expression of protein modified form:
- H2AX (PMID 29074359)

The compound results in decreased activity of protein:
- TOP2A (PMID 23313378)

The compound results in decreased expression of:
- TOP2A (PMID 23824011)

Interactions in context:
- bafilomycin A1 inhibits the reaction [the compound results in decreased stability of CDC25C protein] (PMID 29074359)
- Go 6976 inhibits the reaction [the compound results in decreased stability of CDC25C protein] (PMID 29074359)
- leupeptin inhibits the reaction [the compound results in decreased stability of CDC25C protein] (PMID 29074359)
- TP53 protein promotes the reaction [the compound results in decreased expression of CDC25C protein modified form] (PMID 29074359)
- TP53 protein promotes the reaction [the compound results in decreased stability of CDC25C protein] (PMID 29074359)
- the compound results in increased ubiquitination of and results in decreased stability of CDC25C protein (PMID 29074359)
- Go 6976 inhibits the reaction [the compound results in increased phosphorylation of CDK1 protein] (PMID 29074359)
- TP53 protein promotes the reaction [the compound results in decreased phosphorylation of CHEK1 protein] (PMID 29074359)
- the compound inhibits the reaction [Caffeine results in increased phosphorylation of CHEK1 protein] (PMID 29074359)
- the compound inhibits the reaction [Go 6976 results in increased phosphorylation of CHEK1 protein] (PMID 29074359)
- Acetylcysteine inhibits the reaction [the compound results in increased expression of FOS] (PMID 23824011)
- Acetylcysteine inhibits the reaction [the compound results in increased expression of GADD45G mRNA] (PMID 23313378)
- Acetylcysteine inhibits the reaction [[the compound results in increased expression of GADD45G mRNA] which results in increased abundance of Reactive Oxygen Species] (PMID 23313378)
- Acetylcysteine inhibits the reaction [the compound results in increased expression of GADD45G protein] (PMID 23313378)
- [the compound results in decreased expression of TOP2A] which results in increased expression of GADD45G mRNA (PMID 23824011)
- [the compound results in increased expression of GADD45G mRNA] which results in increased abundance of Reactive Oxygen Species (PMID 23313378)
- TP53 protein results in increased susceptibility to the compound (PMID 29074359)

Effects on cell and tissue processes:
- the compound results in decreased cell population proliferation, in Breast, Cell Line, Tumor (PMID 23824011)
- the compound results in decreased cytoplasmic microtubule organization, in Lung, Cell Line, Tumor (PMID 29074359)
- the compound results in decreased DNA synthesis involved in DNA replication, in Lung, Cell Line, Tumor (PMID 29074359)
- the compound results in increased mitotic G2 DNA damage checkpoint signaling, in Lung, Cell Line, Tumor (PMID 29074359)
- CDC25C protein inhibits the reaction [the compound results in increased negative regulation of G2/M transition of mitotic cell cycle], in Lung, Cell Line, Tumor (PMID 29074359)
- the compound results in increased negative regulation of G2/M transition of mitotic cell cycle, in Lung, Cell Line, Tumor (PMID 29074359)
- the compound results in decreased positive regulation of cell population proliferation, in Lung, Cell Line, Tumor (PMID 29074359)
- the compound results in increased positive regulation of lysosomal protein catabolic process, in Lung, Cell Line, Tumor (PMID 29074359)
- [the compound results in increased positive regulation of lysosomal protein catabolic process] which results in increased degradation of CDC25C protein, in Lung, Cell Line, Tumor (PMID 29074359)
- the compound results in increased positive regulation of organelle assembly, in Lung, Cell Line, Tumor, Lysosomes (PMID 29074359)
- the compound results in increased reactive oxygen species metabolic process, in Breast, Cell Line, Tumor (PMID 23824011)

Compound: xanthatin (MeSH C022186)
